Text mining of the figure suggests these Homo sapiens genes: CYP7B1, CH25H

Caption: Biosynthetic pathway of immune modulatory oxysterols. The conversion of cholesterol into two sterols that regulate different aspects of the innate and adaptive immune systems is shown.
Paper: Lucky, times ten: A career in Texas science. David W. Russell. J Biol Chem. 2018 Dec 7;293(49):18804-18827. PMC6295738, F10
Pathway figure: Biosynthetic pathway of immune modulatory oxysterols
